EC 3.4.21.109: matriptase (BRENDA) (part 2 of 8)
Reaction: cleaves various synthetic substrates with Arg or Lys at the P1 position and prefers small side-chain amino acids, such as Ala and Gly, at the P2 position

List, K.; Hobson, J.P.; Molinolo, A.; Bugge, T.H. Co-localization of the channel activating protease prostasin/(CAP1/PRSS8) with its candidate activator, matriptase (2007), J. Cell. Physiol., 213, 237-245.
Organisms: Mus musculus
Natural substrates and products: a matriptase-prostasin zymogen activation cascade may be functionally operative in multiple epithelial tissues, but matriptase promotes epithelial carcinogenesis independent of prostasin, overview; pro-prostasin + H2O -> prostasin + propeptide of prostasin (the channel activating protease prostasin/CAP1/PRSS8, a glycosylphosphatidylinositol-anchored membrane serine protease, is co-localized with matriptase); profilaggrin + H2O -> filaggrin + propeptide of filaggrin
Substrates and products: pro-prostasin + H2O -> prostasin + propeptide of prostasin (activation, cleavage after Arg12 within the amino acid sequence QPR12-ITG)
Localisation: plasma membrane (matriptase is a type II transmembrane trypsin-like serine protease)
Source tissue: epidermis; epithelium
Variants: construction of matriptase knockout mice
Names used: tumor-associated type II transmembrane serine protease

Basel-Vanagaite, L.; Attia, R.; Ishida-Yamamoto, A.; Rainshtein, L.; Ben Amitai, D.; Lurie, R.; Pasmanik-Chor, M.; Indelman, M.; Zvulunov, A.; Saban, S.; Magal, N.; Sprecher, E.; Shohat, M. Autosomal recessive ichthyosis with hypotrichosis caused by a mutation in ST14, encoding type II transmembrane serine protease matriptase (2007), Am. J. Hum. Genet., 80, 467-477.
Organisms: Homo sapiens
Protein: ST14 (Q9Y5Y6) (gene ST14)
Natural substrates and products: mutation in gene ST14 causes autosomal recessive ichthyosis with hypotrichosis syndrome, characterized by congenital ichthyosis associated with abnormal hair, overview
Localisation: membrane (matriptase is a type II transmembrane serine protease)
Variants: G827R (a naturally occuring missense mutation in the highly conserved peptidase S1S6 domain, causing autosomal recessive ichthyosis with hypotrichosis syndrome, characterized by congenital ichthyosis associated with abnormal hair, phenotype, overview); genotyping and mutation mapping, overview
Cloning: gene ST14, localization at 11q24.3-q25, DNA and amino acid sequence determination and anaylsis, genotyping

Lee, M.; Tseng, I.; Wang, Y.; Kiyomiya, K.; Johnson, M.D.; Dickson, R.B.; Lin, C. Autoactivation of matriptase in vitro: requirement for biomembrane and LDL receptor domain (2007), Am. J. Physiol. Cell Physiol., 293, C95-C105.
Organisms: Homo sapiens
Substrates and products: matriptase performs autoactivation
Activators (+): the enzyme is induced by lysophospholipids, androgens, and the polyanionic suramin, the agents induce different signaling pathways and cellular events in a cell type-specific manner leading to matriptase activation, which requires an intact lipid bilayer microenvironment, enzyme activation within the range of pH 5.2-7.2, overview, inhibition of matriptase activation in vitro and in vivo, overview
Inhibitors (-): anti-matriptase LDL receptor domain 3-specific monoclonal antibodies (complete inhibition of enzyme activation); hepatocyte growth factor activator inhibitor-1 (HAI-1); inhibition of matriptase activation in vitro and in vivo, overview
Localisation: endoplasmic reticulum; Golgi membrane; membrane (bound); perinuclear space
Source tissue: 184A1N4 cell (mammary epithelial cell line); LNCaP cell; MCF-7 cell; T-47D cell
Post-translational modification: proteolytic modification (matriptase performs autoactivation)
Subunits: x * 70000, inactive zymogen, SDS-PAGE
Molecular weight: 70000 Da (x * 70000, inactive zymogen, SDS-PAGE)

Qiu, D.; Owen, K.; Gray, K.; Bass, R.; Ellis, V. Roles and regulation of membrane-associated serine proteases (2007), Biochem. Soc. Trans., 35, 583-587.
Organisms: Homo sapiens, Mus musculus
Natural substrates and products: hepatocyte growth factor + H2O -> activated hepatocyte growth factor + ? (proteolytic activation of hepatocyte growth factor/scatter factor, overview) [Mus musculus]; hepatocyte growth factor + H2O -> activated hepatocyte growth factor + ? (proteolytic activation of hepatocyte growth factor/scatter factor, physiological function, overview) [Homo sapiens]; matriptase is a type II transmembrane serine protease and highly regulated in leukocytes, and correlates with the presence of active uPA on their surface, it is up-regulated in a variety of cancers and correlates closely with disease progression, it acts as initiator of protease cascades/signaling pathways, overview [Homo sapiens]; matriptase is a type II transmembrane serine protease, that is up-regulated in a variety of cancers and correlates closely with disease progression, it acts as initiator of protease cascades/signaling pathways, overview [Mus musculus]; urokinase plasminogen activator + H2O -> urokinase plasminogen activator + propeptide of urokinase plasminogen activator (pro-uPA activation) [Mus musculus]; urokinase plasminogen activator + H2O -> urokinase plasminogen activator + propeptide of urokinase plasminogen activator (pro-uPA activation on THP-1 cells) [Homo sapiens]
Substrates and products: hepatocyte growth factor + H2O -> activated hepatocyte growth factor + ? [Mus musculus, Homo sapiens]; pro-urokinase plasminogen activator + H2O -> urokinase plasminogen activator + propeptide of urokinase plasminogen activator [Mus musculus, Homo sapiens]
Localisation: cell surface [Homo sapiens]; plasma membrane (matriptase is a type II transmembrane serine protease) [Homo sapiens]
Source tissue: carcinoma cell (matriptase is up-regulated in a variety of cancers and correlates closely with disease progression) [Mus musculus, Homo sapiens]; leukocyte [Homo sapiens]; skin [Mus musculus, Homo sapiens]; THP-1 cell [Homo sapiens]
Variants: matriptase-deficient mice develop normally, but do not survive postnatally owing to an epidermal barrier defect, transgenic mice with a very modest overexpression of matriptase in the skin become remarkably susceptible to carcinogen-induced tumour formation [Mus musculus]
Names used: the enzyme belongs to the family of type II transmembrane serine proteases [Mus musculus, Homo sapiens]

Chen, M.; Chen, L.M.; Lin, C.Y.; Chai, K.X. The epidermal growth factor receptor (EGFR) is proteolytically modified by the Matriptase-Prostasin serine protease cascade in cultured epithelial cells (2007), Biochim. Biophys. Acta, 1783, 896-903.
Organisms: Homo sapiens
Natural substrates and products: epidermal growth factor receptor + H2O -> EGFR135 + EGFR110 (the epidermal growth factor receptor, EGFR is proteolytically cleaved in the N-terminal extracellular domain by the matriptase-prostasin serine protease cascade in cultured epithelial cells; product: fragments of 135 and 110 kDa, no longer responsive to EGF stimulation); prostasin + H2O -> activated prostasin + ? (proteolytic activation by matriptase, when expressed without matriptase, prostasin remains in the zymogen form and no prostasin-PN-1 complex is formed, overview)
Substrates and products: epidermal growth factor receptor + H2O -> EGFR135 + EGFR110 (product: fragments of 135 and 110 kDa, EGFR110 is constitutively active, while EGFR135 is inactive in terms of tyrosine phosphorylation); prostasin + H2O -> activated prostasin + ? (proteolytic activation by matriptase)
Localisation: membrane
Source tissue: BEAS-2B cell (normal lung epithelial cells, matriptase-prostasin cascade); BPH-1 cell (benign prostate hyperplasia, matriptase-prostasin cascade); epithelial cell (matriptase-prostasin cascade); MDA-MB-231 cell (breast cancer cell line, matriptase-prostasin cascade); no endogenous expression of matriptase, prostasin or EGFR in HEK-293 cells
Cloning: co-expression of prostasin and HA-tagged matripatse in FT-293 cells

Jin, X.; Yagi, M.; Akiyama, N.; Hirosaki, T.; Higashi, S.; Lin, C.Y.; Dickson, R.B.; Kitamura, H.; Miyazaki, K. Matriptase activates stromelysin (MMP-3) and promotes tumor growth and angiogenesis (2006), Cancer Sci., 97, 1327-1334.
Organisms: Homo sapiens
Natural substrates and products: matriptase promotes tumor growth and angiogenesis by enhancing extracellular matrix degradation in tumor cell microenvironments, overview; stromelysin + H2O -> activated stromelysin + propeptide of stromelysin (activation)
Substrates and products: stromelysin + H2O -> activated stromelysin + propeptide of stromelysin (i.e. MMP-3 or matrix metalloproteinase-3, recombinant human substrate, activation)
Metals and ions: Ca2+
Inhibitors (-): diisopropylfluorophosphate (complete inhibition at 5 mM)
Localisation: membrane (matriptase-2 is a type II transmembrane serine protease)
Source tissue: carcinoma cell; colon carcinoma cell; DLD-1 cell; epithelial cell
Variants: when implanting enzyme overexpressing Mat-AZ521 cells into nude mice subcutaneously or intraperitoneally, Mat-AZ521 cells grew faster and produced much larger solid tumors than the control cells, overexpression shortened the survival time of tumor-bearing mice, number and the size of blood vessels in tumor tissues are significantly higher in the Mat-AZ521 tumors than in the control cells
Subunits: x * 75000, native enzyme, SDS-PAGE
Molecular weight: 75000 Da (x * 75000, native enzyme, SDS-PAGE)
pH optimum: 7.5 (assay at)
Temperature optimum: 37 °C (assay at)
Cloning: overexpression in stomach cancer cell line AZ521, Mat-AZ521 cells release an active form of matriptase into culture medium
Purification: native enzyme from colon carcinoma cell line DLD-1 by gel filtration, dialysis, adsorption chromatography, abion exchange chromatography, and freeze-drying

Uhland, K. Matriptase and its putative role in cancer (2006), Cell. Mol. Life Sci., 63, 2968-2978.
Organisms: Homo sapiens, Mus musculus
Natural substrates and products: collagen type IV + H2O -> ? (involved in ECM degradation/remodeling) [Mus musculus, Homo sapiens]; Fibronectin + H2O -> ? (involved in adhesion and migration/invasiveness) [Mus musculus, Homo sapiens]; Gelatin + H2O -> ? (involved in ECM degradation/remodeling) [Mus musculus, Homo sapiens]; hepatocyte growth factor/scatter factor + H2O -> activated hepatocyte growth factor/scatter factor + ? (seven proteases are involved in the activation of HGF/SF, involved in cell proliferation and adhesion, ECM degradation/remodeling, and migration/invasiveness, overview) [Mus musculus, Homo sapiens]; IGFBP-rP1 + H2O -> ? (involved in involved in cell proliferation and adhesion) [Mus musculus, Homo sapiens]; Laminin + H2O -> ? (involved in adhesion and migration/invasiveness) [Mus musculus, Homo sapiens]; enzyme regulation and deregulation in cancer, overview, matriptase is involved in cancer initiation and progression, it not only facilitates cellular invasiveness but may also activate oncogenic pathways, overview [Homo sapiens]; enzyme regulation and deregulation in cancer, overview, matriptase is involved in cancer initiation and progression, it not only facilitates cellular invasiveness but may also activate oncogenic pathways, the protease is essential for postnatal survival, matriptase has pleiotropic functions in the development of the epidermis, hair follicles, and cellular immune system, the protease is essential for postnatal survival, overview [Mus musculus]; PAR-2 + H2O -> ? (involved in involved in cell adhesion) [Mus musculus, Homo sapiens]; pro-urokinase plasminogen activator + H2O -> urokinase plasminogen activator + propeptide of urokinase plasminogen activator (activation at the cell surface, where uPA and matriptase co-localize, involved in cell proliferation and adhesion, ECM degradation/remodeling, and migration/invasiveness) [Mus musculus, Homo sapiens]; profilaggrin + H2O -> filaggrin + propeptide of filaggrin (involved in terminal epithelial cell differentiation, mechanism of enzyme access for direct cleavage in vivo, overview) [Mus musculus, Homo sapiens]
Substrates and products: collagen type IV + H2O -> ? [Mus musculus, Homo sapiens]; Fibronectin + H2O -> ? [Mus musculus, Homo sapiens]; Gelatin + H2O -> ? [Mus musculus, Homo sapiens]; hepatocyte growth factor/scatter factor + H2O -> activated hepatocyte growth factor/scatter factor + ? [Mus musculus, Homo sapiens]; IGFBP-rP1 + H2O -> ? [Mus musculus, Homo sapiens]; Laminin + H2O -> ? [Mus musculus, Homo sapiens]; R/KXSR-/-A is the cleavage sequence of matriptase [Mus musculus, Homo sapiens]; PAR-2 + H2O -> ? [Mus musculus, Homo sapiens]; pro-urokinase plasminogen activator + H2O -> urokinase plasminogen activator + propeptide of urokinase plasminogen activator [Mus musculus, Homo sapiens]; profilaggrin + H2O -> filaggrin + propeptide of filaggrin [Mus musculus, Homo sapiens]
Inhibitors (-): 3-[(2R)-3-[4-(2-carbamimidamidoethyl)piperidin-1-yl]-2-[(naphthalen-2-ylsulfonyl)amino]propyl]benzenecarboximidamide [Homo sapiens]; hepatocyte growth factor activator inhibitor-1 (HAI-1) [Homo sapiens]; hepatocyte growth factor activator inhibitor-1 (HAI-1, the cognate matriptase inhibitor is able to compensate for the effect of augmented matriptase activity, providing a rationale for the inhibition of matriptase to prevent tumor growth in vivo) [Mus musculus]; N-(3-[[(1R)-2-[4-(2-aminoethyl)piperidin-1-yl]-1-(3-carbamimidoylbenzyl)ethyl]sulfamoyl]phenyl)-beta-alaninamide [Homo sapiens]; sulfonylated 3-amidino-phenylalanine inhibitors [Homo sapiens]
Ki: 0.0000067 mM for N-(3-[[(1R)-2-[4-(2-aminoethyl)piperidin-1-yl]-1-(3-carbamimidoylbenzyl)ethyl]sulfamoyl]phenyl)-beta-alaninamide [Homo sapiens]; 0.0000067-0.000046 mM for sulfonylated 3-amidino-phenylalanines [Homo sapiens]; 0.000046 mM for 3-[(2R)-3-[4-(2-carbamimidamidoethyl)piperidin-1-yl]-2-[(naphthalen-2-ylsulfonyl)amino]propyl]benzenecarboximidamide [Homo sapiens]
Localisation: cell surface (the catalytic domain of matriptase is located in the extracellular space) [Mus musculus, Homo sapiens]; plasma membrane (matriptase is a type II transmembrane trypsin-like serine protease) [Mus musculus, Homo sapiens]
Source tissue: carcinoma cell (high enzyme expression level) [Mus musculus, Homo sapiens]; epithelial cell [Mus musculus, Homo sapiens]; keratinocyte [Mus musculus, Homo sapiens]; PC-3 cell [Homo sapiens]; skin [Mus musculus, Homo sapiens]
Post-translational modification: proteolytic modification (matriptase is activated by cleavage at the activation sequence RQAR-/-V) [Mus musculus, Homo sapiens]
Variants: enzyme overexpressions and clinical outcome, overview [Homo sapiens]; matriptase depletion results in postnatal death of the mice due to dehydration which is caused by a lack of epithelial barrier function in the skin of newborns, these matriptase knockout mice also have abnormal hair follicle development and disturbed thymic homeostasis showing increased lymphocyte apoptosis in the thymuses and profilaggrin accumulation in epidermal tissue, transgenic mice with increased expression of matriptase in the epidermis show induction of spontaneous squamous cell carcinomas and strongly potentiated chemical skin carcinogenesis, possibly through activation of the tumor-promoting PI3K-Akt pathway, while double transgenic mice co-expressing matriptase and its cognate inhibitor HAI-1 do not develop spontaneous skin cancers and do not show increased susceptibility to chemical carcinogenesis [Mus musculus]
Application: drug development (the enzyme is a potential target in anti-cancer therapy) [Homo sapiens]

Parr, C.; Sanders, A.J.; Davies, G.; Martin, T.; Lane, J.; Mason, M.D.; Mansel, R.E.; Jiang, W.G. Matriptase-2 inhibits breast tumor growth and invasion and correlates with favorable prognosis for breast cancer patients (2007), Clin. Cancer Res., 13, 3568-3576.
Organisms: Homo sapiens
Protein: ST14 (Q9Y5Y6)
Natural substrates and products: matriptase-1 enhances breast tumor growth and invasion and correlates with poor prognosis for breast cancer patients, while matriptase-2 shows the opposite effects, overview; matriptase-2 inhibits breast tumor growth and invasion and correlates with favorable prognosis for breast cancer patients, while matriptase-1 shows the opposite effects, overview
Specific activity: quantitative expression analysis of matriptase-1 in breast cancer samples, overview; quantitative expression analysis of matriptase-2 in breast cancer samples, overview
Localisation: cell surface; membrane (transmembrane type II protein)
Source tissue: A-549 cell; breast cancer cell; BT-474 cell; BT-474 cell (high expression level); BT-549 cell (low expression level); CA-HPV-10 cell; DU-145 cell; HRT-18 cell; HT-115 cell; MCF-7 cell; MDA-MB-231 cell; matriptase-1 expression analysis, no matriptase-1 expression in cell lines: MDA-MB-157, MDA-MB-436, MDA-MB-453, MDA-MB-43S5, IRB.3.G, MIA-PACA-2, EJ-138, T-24, G-361, ECV-304, PLC-PRF-5, and in endothelial cells, overview; matriptase-2 expression analysis, no matriptase-2 expression in cell lines: MDA-MB-157, MDA-MB-231, MDA-MB-436, MDA-MB-453, MDA-MB-43S5, BT549, PC-3, DU-145, CA-HPV-10, HT-115, HRT-18, MRC5, IRB.3.G, MIA-PACA-2, EJ-138, T-24, A-549, G-361, ECV-304, and in endothelial cells, overview; MRC-5 cell (low expression level); PC-3 cell; PLC-PRF-5 cell; ZR-75-1 cell
Cloning: overexpression of matriptase-2 in MDA-MB-231 cells
Names used: matriptase-1; matriptase-2

Carney, T.J.; von der Hardt, S.; Sonntag, C.; Amsterdam, A.; Topczewski, J.; Hopkins, N.; Hammerschmidt, M. Inactivation of serine protease Matriptase1a by its inhibitor Hai1 is required for epithelial integrity of the zebrafish epidermis (2007), Development, 134, 3461-3471.
Organisms: Danio rerio
Protein: zebrafish
Natural substrates and products: enzyme inactivation by HAI-1 is required for epithelial integrity of the zebrafish epidermis, Hai1 and matriptase1a are involved in regualtion of skin homeostasis and remodeling, overview
Inhibitors (-): hepatocyte growth factor activator inhibitor-1 (Hai1a, i.e. Spint1Ia, enzyme inactivation by HAI-1 is required for epithelial integrity of the zebrafish epidermis, inhibitor mutant zebrafish show disrupted epidermal integrity, enhanced upon combined loss of hai1a and the paralogue hai1b, overview)
Source tissue: epidermis (enzyme expression in developing basal layer of the epidermis, enzyme inactivation by HAI-1 is required for epithelial integrity of the zebrafish epidermis, overview)
Variants: enzyme and hepatocyte growth factor activator inhibitor-1, Hai1, deficient phenotype, hai1 mutant defects are rescued by inactivation of matriptase1a, overview
Names used: matriptase1; matriptase1a

Cheng, M.F.; Jin, J.S.; Wu, H.W.; Chiang, P.C.; Sheu, L.F.; Lee, H.S. Matriptase expression in the normal and neoplastic mast cells (2007), Eur. J. Dermatol., 17, 375-380.
Organisms: Homo sapiens
Natural substrates and products: matriptase expression is correlated with tumor progression in epithelium-derived cancer cells
Substrates and products: the enzyme is a type II transmembrane serine protease
Localisation: membrane (the enzyme is a type II transmembrane serine protease)
Source tissue: carcinoma cell (matriptase expression is correlated with tumor progression in epithelium-derived cancer cells); esophageal squamous epithelium; mast cell (enzyme expression in normal and neoplastic mast cells, almost all different mast cells types in humans express matriptase, overview); no activity in chondrocytes within cartilage, in stromal fibroblasts, hepatocytes, pneumocytes, cardiac muscle, and smooth muscle of uterine myometrium
Application: diagnostics (the enzyme is a useful marker for mast cells)

Bugge, T.H.; List, K.; Szabo, R. Matriptase-dependent cell surface proteolysis in epithelial development and pathogenesis (2007), Front. Biosci., 12, 5060-5070.
Organisms: Homo sapiens, Mus musculus
Protein: gene ST14, i.e. suppression of tumorgenecity14 [Homo sapiens]
Natural substrates and products: reduced matriptase activity is associated with incomplete terminal differentiation of epidermis, epidermal appendages, oral epithelium, and, likely, other epithelial structures, matriptase activity must be tightly controlled in epithelial tissues by transcriptional and posttranslational mechanisms, as matriptase dysregulation can cause embryonic demise as well as malignant transformation [Homo sapiens]; reduced matriptase activity is associated with incomplete terminal differentiation of epidermis, epidermal appendages, oral epithelium, and, likely, other epithelial structures, matriptase activity must be tightly controlled in epithelial tissues by transcriptional and posttranslational mechanisms, as matriptase dysregulation can cause embryonic demise as well as malignant transformation, spatial dysregulation of matriptase leads to the activation of the PI3K-Akt signaling pathway, and dysregulated matriptase synergizes strongly with activated ras to promote epithelial carcinogenesis [Mus musculus]
Inhibitors (-): hepatocyte growth factor activator inhibitor-1 (HAI-1) [Homo sapiens, Mus musculus]
Localisation: cell surface [Mus musculus, Homo sapiens]; enzyme topology, overview [Mus musculus, Homo sapiens]; plasma membrane (matriptase-2 is a type II transmembrane serine protease, the short intracellular domain of matriptase, residues 1-54, interact directly with the actin-associated protein filamin, and likely serves to locate matriptase to microdomains of the plasma membrane) [Mus musculus, Homo sapiens]
Source tissue: adrenal medulla [Homo sapiens]; ameloblast [Mus musculus]; blood [Mus musculus, Homo sapiens]; breast cancer cell [Homo sapiens]; colon [Mus musculus, Homo sapiens]; cornea [Mus musculus]; embryo (expression pattern during development, overview) [Mus musculus, Homo sapiens]; epidermis [Mus musculus, Homo sapiens]; epididymis [Mus musculus, Homo sapiens]; epithelial carcinoma cell [Homo sapiens]; epithelial cell (matriptase-dependent cell surface proteolysis in epithelial development and pathogenesis, overview) [Mus musculus, Homo sapiens]; epithelium [Mus musculus, Homo sapiens]; epithelium (tracheal, esophageal, gastric, broncheal and alveolar, of scretory duct, intestinal, a dof the urogenityl tract, overview) [Mus musculus, Homo sapiens]; esophagus [Mus musculus, Homo sapiens]; gall bladder [Mus musculus, Homo sapiens]; glandular epithelium [Mus musculus, Homo sapiens]; hair follicle [Homo sapiens]; keratinocyte [Mus musculus, Homo sapiens]; kidney [Mus musculus, Homo sapiens]; liver [Mus musculus]; lung [Mus musculus, Homo sapiens]; macrophage [Mus musculus, Homo sapiens]; mammary gland [Mus musculus, Homo sapiens]; monocyte [Mus musculus, Homo sapiens]; tissue distribution, overview, postnatal expression pattern, overview [Mus musculus, Homo sapiens]; oral cavity (keratinocytes in tongue, hard palate, bucca, gingiva, and lip) [Mus musculus]; ovary [Homo sapiens]; oviduct [Mus musculus, Homo sapiens]; pancreas [Mus musculus, Homo sapiens]; prostate [Mus musculus]; salivary gland [Mus musculus]; seminal vesicle [Mus musculus, Homo sapiens]; stomach [Mus musculus, Homo sapiens]; stratum corneum [Mus musculus, Homo sapiens]; stratum granulosum [Mus musculus, Homo sapiens]; thymus [Mus musculus]; thyroid gland [Homo sapiens]; ureter [Mus musculus]; urinary bladder [Mus musculus, Homo sapiens]; uterus [Mus musculus, Homo sapiens]; vas deferens [Mus musculus]
Variants: G827R (naturally occurring mutation, the rare congenital human disorder, autosomal recessive ichthyosis with hypotrichosis is linked to homozygosity for a C2672GA mutation located in exon 19 of the ST14 gene, phenotype, overview) [Homo sapiens]; pathogenesis of dysregulated matriptase activity, dysregulated matriptase potently supports epithelial transformation, overview [Homo sapiens]; phenotype of enzyme-deficient mice and pathogenesis of dysregulated matriptase activity, overview, early lethality of ST14 null mice, transgenic mice expressing modest levels of matriptase in basal keratinocytes display progressive epidermal hyperplasia with fibrosis and dermal inflammation, which spontaneously progresses to invasive squamous cell carcinoma [Mus musculus]
Subunits: domain structure, overview [Mus musculus, Homo sapiens]
Cloning: gene ST14, DNA and amino acid sequence determination and anaylsis [Homo sapiens]; gene ST14, DNA and amino acid sequence determination and anaylsis, co-expression of matriptase with HAI-1 in basal keratinocytes of mouse epidermis negates the effects of matriptase [Mus musculus]
Names used: epithin [Homo sapiens]; membrane-type serine protease1 [Homo sapiens]; MT-SP1 [Homo sapiens]; SNC19 [Homo sapiens]; TADG-15 [Homo sapiens]; tumor-associated differentially expressed gene-15 [Homo sapiens]

Darragh, M.R.; Bhatt, A.S.; Craik, C.S. MT-SP1 proteolysis and regulation of cell-microenvironment interactions (2008), Front. Biosci., 13, 528-539.
Organisms: Homo sapiens, Mus musculus
Protein: gene ST14 [Homo sapiens, Mus musculus]
Natural substrates and products: HGF/SF + H2O -> ? (i.e. hepatocyte growth factor/scatter factor, growth factor) [Homo sapiens]; IGFBP-rP1 + H2O -> ? (an adhesion factor) [Homo sapiens]; physiological functions, overview, MT-SP1 is a type II transmembrane serine protease implicated in a range of cancers including those of the breast, cervix, ovaries, prostate, colon and gastrointestinal tract, MT-SP1 plays a role in embryologic development [Homo sapiens]; physiological functions, overview, MT-SP1 is critical for proper epidermal development and postnatal survival, MT-SP1 plays a role in embryologic development [Mus musculus]; MSP-1 + H2O -> ? (i.e. macrophage-stimulating protein 1, a growth factor) [Homo sapiens]; PAR-2 + H2O -> ? (G-protein coupled receptor) [Mus musculus, Homo sapiens]; prostasin + H2O -> ? (a serine protease) [Mus musculus, Homo sapiens]; serine protease uPA + H2O -> ? [Mus musculus, Homo sapiens]; trask + H2O -> ? (a transmembrane glycoprotein) [Homo sapiens]; VEGFR-2 + H2O -> ? (i.e. vascular endothelial growth factor receptor 2, a growth factor receptor) [Mus musculus, Homo sapiens]
Substrates and products: substrate specificity, overview [Mus musculus, Homo sapiens]; trask + H2O -> ? (i.e. CDCP1 or SIMA 135, a transmembrane glycoprotein) [Homo sapiens]
Inhibitors (-): hepatocyte growth factor activator inhibitor-1 (is required for proper development of placenta, overview) [Homo sapiens, Mus musculus]
Localisation: membrane (MT-SP1 is a type II transmembrane serine protease) [Homo sapiens]
Source tissue: breast [Homo sapiens]; breast cancer cell [Homo sapiens]; cervix [Homo sapiens]; colon [Homo sapiens]; gastrointestinal tract [Homo sapiens]; ovary [Homo sapiens]; prostate [Homo sapiens]; prostate cancer cell [Homo sapiens]
Post-translational modification: proteolytic modification (MT-SP1 is activated by cleavage at Arg614 with the catalytic domain remaining attached to the upstream domains via a disulfide bond, the activation cleavage sequence of MT-SP1 is RXQXAXRXXV, MT-SP1 is able to autoactivate both in solution in the membrane-bound form) [Homo sapiens]
Variants: null mice show impaired development of the hair follicles and immune system and are unable to survive 48 hours past birth due to rapid dehydration through an abnormally formed epidermal barrier [Mus musculus]
Names used: epithin [Mus musculus, Homo sapiens]; matriptase [Mus musculus, Homo sapiens]; MT-SP1 [Mus musculus, Homo sapiens]; prostamin [Mus musculus, Homo sapiens]; PRSS14 [Mus musculus, Homo sapiens]; SNC19 [Mus musculus, Homo sapiens]; TADG-15 [Mus musculus, Homo sapiens]

Ramsay, A.J.; Reid, J.C.; Velasco, G.; Quigley, J.P.; Hooper, J.D. The type II transmembrane serine protease matriptase-2 - identification, structural features, enzymology, expression pattern and potential roles (2008), Front. Biosci., 13, 569-579.
Organisms: Bos taurus, Canis lupus familiaris, Homo sapiens, Macaca mulatta, Rattus norvegicus, Mus musculus
Protein: Tmprss6 (Q9DBI0) [Mus musculus]
Reaction and mechanism: cleaves various synthetic substrates with Arg or Lys at the P1 position and prefers small side-chain amino acids, such as Ala and Gly, at the P2 position (structure-function relationship, overview) [Homo sapiens, Rattus norvegicus, Bos taurus, Canis lupus familiaris, Macaca mulatta, Mus musculus]
Localisation: cell surface [Homo sapiens, Rattus norvegicus, Bos taurus, Canis lupus familiaris, Macaca mulatta, Mus musculus]; membrane (matriptase-2 is a type II transmembrane serine protease) [Homo sapiens, Rattus norvegicus, Bos taurus, Canis lupus familiaris, Macaca mulatta, Mus musculus]
Source tissue: adult [Homo sapiens, Rattus norvegicus, Mus musculus]; embryo [Homo sapiens, Rattus norvegicus, Mus musculus]; tissue expression pattern, overview [Homo sapiens, Rattus norvegicus, Mus musculus]
Post-translational modification: glycoprotein (the enzyme contains N-glycosylation sites, overview) [Homo sapiens, Rattus norvegicus, Bos taurus, Canis lupus familiaris, Macaca mulatta, Mus musculus]
Subunits: matriptase-2 contains a short cytoplasmic amino terminal tail, a transmembrane region, a stem region containing two CUB domains and three LDL receptor class A domains, and at the carboxy terminal a trypsin-like serine protease domain, domain structure, structure-function relationship, overview [Homo sapiens, Rattus norvegicus, Bos taurus, Canis lupus familiaris, Macaca mulatta, Mus musculus]
Cloning: DNA and amino acid sequence comparison, genetic structure, phylogenetic analysis, regulation of enzyme expression, overview [Homo sapiens, Rattus norvegicus, Bos taurus, Canis lupus familiaris, Macaca mulatta, Mus musculus]
Names used: matriptase-2 [Homo sapiens, Rattus norvegicus, Bos taurus, Canis lupus familiaris, Macaca mulatta, Mus musculus]; matriptase-2 is a member of the type II transmembrane serine protease, TTSP, family [Homo sapiens, Rattus norvegicus, Bos taurus, Canis lupus familiaris, Macaca mulatta, Mus musculus]; TMPRSS6 [Homo sapiens, Rattus norvegicus, Bos taurus, Canis lupus familiaris, Macaca mulatta, Mus musculus]

Lin, C.Y.; Tseng, I.C.; Chou, F.P.; Su, S.F.; Chen, Y.W.; Johnson, M.D.; Dickson, R.B. Zymogen activation, inhibition, and ectodomain shedding of matriptase (2008), Front. Biosci., 13, 621-635.
Organisms: Homo sapiens
Natural substrates and products: hepatocyte growth factor/scatter factor + H2O -> activated hepatocyte growth factor/scatter factor + ? (activation); IGFBP-rP1 + H2O -> ?; insulin-like growth factor binding protein-related protein-1 + H2O -> ? (activation); matrix metalloprotease-3 + H2O -> ? (activation); physiological regulatory mechanisms, overview, matriptase is involved in cancer invasion and metastasis by serving as a membrane activator directly on cancer cell surfaces to recruit and activate urokinase type plasminogen activator, MMP-3, hepatocyte growth factor, and insulin-like growth factor binding protein-related protein-1, all of which are important in various aspects of cancers, including extracellular matrix degradation, adhesion, cellular motility and tumor vascularization; pro-urokinase plasminogen activator + H2O -> urokinase plasminogen activator + propeptide of urokinase plasminogen activator (activation)
Substrates and products: hepatocyte growth factor/scatter factor + H2O -> activated hepatocyte growth factor/scatter factor + ?; insulin-like growth factor binding protein-related protein-1 + H2O -> ? (i.e. IGFBP-rP1); matrix metalloprotease-3 + H2O -> ?; pro-urokinase plasminogen activator + H2O -> urokinase plasminogen activator + propeptide of urokinase plasminogen activator
Activators (+): zymogen activation is stimulated by suramin, lysophosphatidic acid, and sphingosine 1-phosphate, overview
Inhibitors (-): hepatocyte growth factor activator inhibitor-1 (HAI-1, a Kunitz-type transmembrane serine protease inhibitor, cognate inhibitor of matriptase with regulatory function, molecular mechanism of inhibition, domain structure of HAI-1, proteolytic processing during maturation, activation, and shedding, enzyme-inhibitor complex structure, overview, the level of HAI-1 expression seems to be an important factor in the regulation of matriptase zymogen activation)
Localisation: cell surface; membrane (matriptase is a type II transmembrane protein); molecular mechanism of ectodomain shedding, overview
Source tissue: 184A1N4 cell; breast cancer cell; epithelium (co-expression and co-localization of both matriptase and HAI-1 in many epithelial cells, complex formation, overview)
Post-translational modification: glycoprotein (putative N-linked glycosylation sites, overview); proteolytic modification (proteolytic processing during maturation, activation, and shedding, molecular mechanism of zymogen activation and autoactivation, cleavage at Gly149 within the SEA domain, overview, the level of HAI-1 expression seems to be an important factor in the regulation of matriptase zymogen activation, matriptase zymogen activation may be regulated by two independent mechanisms: a soluble, cytosolic suppressor and autonomous, lipid anchored activation machinery at the lipid bilayer biomembrane)
Subunits: x * 95000, single-chain latent enzyme, SDS-PAGE, x * 120000, active enzyme in complex with inhibitor HAI-1, SDS-PAGE; domain structure of matriptase, overview
Molecular weight: 95000 Da (x * 95000, single-chain latent enzyme, SDS-PAGE, x * 120000, active enzyme in complex with inhibitor HAI-1, SDS-PAGE); 120000 Da (x * 95000, single-chain latent enzyme, SDS-PAGE, x * 120000, active enzyme in complex with inhibitor HAI-1, SDS-PAGE)
Names used: membrane-type serine protease-1; matriptase is a member of the type II transmembrane serine protease family; MT-SP1; ST14; suppressor of tumorigenicity-14; TADG-15; tumor-associated differentially expressed gene-15